MNXR176141: separase

Reaction: a RAD21 cohesin subunit = 2 Peptides
Not balanced or not checked.
Compounds:
- a RAD21 cohesin subunit (MNXM21458; metacycM:RAD21-Cohesin-Subunits)
- Peptides (MNXM588971; seedM:cpd27839), *, charge 0, SMILES [*]
EC numbers: 3.4.22.49 (separase)

The same reaction in each source database:
- ModelSEED rxn22055 (separase; RXN-11693.c; separin): RAD21-Cohesin-Subunits = 2 Peptides
